gaboxadol
organism not stated, Comparative Toxicogenomics Database, MeSH C015542

Interactions in context:
- GABRD results in increased susceptibility to gaboxadol (PMID 17403139)
- GABRG2 results in decreased susceptibility to gaboxadol (PMID 17403139)
